One subsystem of Canto-Encalada2022-FBA of simultaneous degradation of ammonia and pollutants (BioModels BIOMD0000001061), a genome-scale metabolic model of Nitrosomonas europaea: 2 reactions and 2 genes.
The model assigns no subsystems; reactions are grouped by the KEGG pathway of their KEGG reaction, so a group may be only a fragment of its pathway.

- Acetate + ATP ⇌ Acetyl phosphate + ADP in the cytosol. Acetate kinase (EC 2.7.2.1, 2.7.2.15), encoded by ALW85_RS11140.
- Acetyl-CoA + Phosphate ⇌ Acetyl phosphate + CoA in the cytosol. Phosphotransacetylase (EC 2.3.1.8), encoded by ALW85_RS01575.

Subsystem: Taurine and hypotaurine metabolism